Pathway figure: Putative interactions and feedback loops in the MAPK and PI3K/mTOR signaling cascades
Paper: Simultaneous perturbation of the MAPK and the PI3K/mTOR pathways does not lead to increased radiosensitization. Sebastian Kuger, et al. Radiat Oncol. 2015;10:214. PMC4619315, Fig. 3

Caption: Putative interactions and feedback loops in the MAPK and PI3K/mTOR signaling cascades. Putative signaling diagram of the MAPK and PI3K/mTOR pathways derived from the Western blot analysis shown Fig. and literature data specified in the text. Treatment with the allosteric MEK inhibitor AZD6244 causes desphosphorylation of Erk resulting in phenotypic changes (e.g. changes in the proliferation rate, cell cycle phase distribution and radiosensitivity). However, simultaneously the MAPK pathway is activated through a feedback loop from Erk to the upper part of the signaling cascade resulting in hyperphosphorylation of MEK. Inhibiting the PI3K/mTOR pathway with NVP-BEZ235 caused a dephosphorylation of the transcription and translation regulators S6 and 4E-BP1 also inducing the aforementioned phenotypic changes. However, also for the PI3K/mTOR pathway we observed a feedback loop, as indicated by increased Akt phosphorylation after PI3K and mTOR inhibition in SNB19 cells. Furthermore, we validated a crosstalk between the two signaling cascades since treatment with the dual PI3K/mTOR inhibitor also resulted in decreased Raf-1 expression levels. Stimulation is indicated by black normal arrows, whereas inhibition is indicated by red blunt arrows
